Relations of Homo sapiens OSBPL11 in Comparative Toxicogenomics Database, through Pathway Commons
This database curates links between chemicals and genes. Its gene-to-gene pairs are inferred by rule, often only because both genes are linked to the same chemical, so the cited papers may not show a direct effect.

OSBPL11 has its state changed by OGA.
OSBPL11 is affected by (+)-catechin [PMID 24763279]; 17beta-estradiol [PMID 17404688, 20660070]; 2,2',4,4'-Tetrabromodiphenyl ether [PMID 31675489]; 2,4-dibromophenyl 2,4,6-tribromophenyl ether [PMID 31675489]; 3,3',5,5'-tetrabromobisphenol A [PMID 31675489]; Aflatoxin B2 alpha [PMID 30157460]; Bisphenol B [PMID 34186270]; FR900359 [PMID 37730182]; FREE Fe [PMID 20368581]; Iron [PMID 20368581]; Resveratrol [PMID 23557933]; aflatoxin B1 [PMID 30157460]; all-trans-retinoic acid [PMID 33167477]; benzo[a]pyrene [PMID 30157460]; benzo[a]pyrene diol epoxide I [PMID 20018196]; bisphenol A [PMID 31675489]; caffeine [PMID 35688186]; cyclosporin A [PMID 20106945, 25562108]; decabromodiphenyl ether [PMID 31675489]; doxorubicin [PMID 29803840]; enzyme inhibitor [PMID 23301498]; hydroquinone O-beta-D-glucopyranoside [PMID 17103032]; ivermectin [PMID 32959892]; leflunomide [PMID 28988120]; methyl methanesulfonate [PMID 23649840].
OSBPL11 is affected by nickel atom [PMID 23195993]; okadaic acid [PMID 28939011]; perfluorooctanoic acid [PMID 26879310]; progesterone [PMID 17404688, 20660070]; quercetin [PMID 21632981]; valproic acid [PMID 24935251].